Automatic matches of the figure's words to Homo sapiens gene names (unchecked): E2F3, E2F2, E2F4, CDK2, GNGT2, CDK17, E2F5, CDK4, E2F6, CDK10, GNG13, CDK3, GNGT1, E2F7, E2F1, CDK12, CDK15, CDK16, GNG11, CDK5, CDKL3, CDK14, CDKL5, DLK1, CDK18, CDK1, CCND1, CDK6, GNG7, CDKL4, GNG10, CDK11B, CDK11A, CDK13, GNG3, NFKB1, GNG5, E2F8, CDK20, CDK7, GNG4, GNG2, GNG12, ID2, CDKL2, CDK19, CDK8, CDKL1, CDK9, GNG8

Caption: Id2 in head and neck SCC regulates the expression of cyclin D1/cdks via NF-κB. Cyclin D1/cdks increases the progression of head and neck SCC cells by phosphating Rb-E2F complex. This action dissociates Rb-E2f complex and results in the releases of E2F from the Rb-E2F complex. E2F then enters into the nucleus and initiates the progression of cell cycle from G0/G1 to S phase. Cdks, cyclin-dependent kinases (cdks 4/6); Rb, retinoblastoma; p-Rb, phosphorylated Rb; E2F, a transcription factor that drives the transition from G0/G1 to S phase of the cell cycle.
Paper: Id2 regulates the proliferation of squamous cell carcinoma in vitro via the NF-κB/Cyclin D1 pathway. Chuan Wang, et al. Chin J Cancer. 2012 Sep;31(9):430-439. PMC3777501, Figure 5
Pathway figure: Schematic representation of the Id2-induced cellular proliferation pathway in SCC
